Glycine, serine and threonine metabolism in an organism that the file does not name
Subsystem of OptFlux repository model iWV1314, a genome-scale metabolic model of an organism that the file does not name. It holds 56 reactions and 52 genes.

- L-alanine_C3H7NO2 + glyoxylate_C2H2O3 <=> pyruvate_C3H4O3 + glycine_C2H5NO2 in the cytosol. Alanine-glyoxylate aminotransferase (EC 2.6.1.44), encoded by AO090020000641.
- L-alanine_C3H7NO2 + glyoxylate_C2H2O3 <=> pyruvate_C3H4O3 + glycine_C2H5NO2 in the cytosol. Alanine-glyoxylate aminotransferase (EC 2.6.1.44), encoded by AO090308000018.
- tetrahydrofolate_C19H23N7O6 + glycine_C2H5NO2 + NAD(+)_C21H27N7O14P2 => 5,10-methylenetetrahydrofolate_C20H23N7O6 + NADH_C21H29N7O14P2 + NH3_H3N + CO2_CO2 in the cytosol. Aminomethyltransferase (EC 2.1.2.10), encoded by AO090038000338.
- NADH_C21H29N7O14P2 + L-aspartate 4-semialdehyde_C4H7NO3 => L-homoserine_C4H9NO3 + NAD(+)_C21H27N7O14P2 in the cytosol. Homoserine dehydrogenase (EC 1.1.1.3), encoded by AO090009000136.
- L-homoserine_C4H9NO3 + ATP_C10H16N5O13P3 => O-phospho-L-homoserine_C4H10NO6P + ADP_C10H15N5O10P2 in the cytosol. Homoserine kinase (EC 2.7.1.39), encoded by AO090009000682.
- H2O_H2O + O-phospho-L-homoserine_C4H10NO6P => phosphate_H3O4P + L-threonine_C4H9NO3 in the cytosol. Threonine synthase (EC 4.2.3.1), encoded by AO090038000224.
- L-threonine_C4H9NO3 => acetaldehyde_C2H4O + glycine_C2H5NO2 in the cytosol. Threonine aldolase (EC 4.1.2.5), encoded by AO090012000408.
- transfer RNA + glycine_C2H5NO2 + ATP_C10H16N5O13P3 => AMP_C10H14N5O7P + glycyl-tRNA(Gly) + diphosphate_H4O7P2 in the cytosol. Glycyl-tRNA synthetase (EC 6.1.1.14), encoded by AO090009000672.
- L-threonine_C4H9NO3 => acetaldehyde_C2H4O + glycine_C2H5NO2 in the cytosol. Threonine aldolase (EC 4.1.2.5), encoded by AO090005000497.
- NAD(+)_C21H27N7O14P2 + L-threonine_C4H9NO3 => NADH_C21H29N7O14P2 + L-2-amino-3-oxobutanoate_C4H7NO3 in the cytosol. Threonine dehydrogenase (EC 1.1.1.103), encoded by AO090023000523.
- L-2-amino-3-oxobutanoate_C4H7NO3 => aminoacetone_C3H7NO + CO2_CO2 in the cytosol. Spontaneous conversion, no gene assigned.
- H2O_H2O + oxygen + aminoacetone_C3H7NO => NH3_H3N + methylglyoxal_C3H4O2 + hydrogen peroxide_H2O2 in the cytosol. Copper amine oxidase (EC 1.4.3.6), encoded by AO090701000307.
- H2O_H2O + oxygen + aminoacetone_C3H7NO => NH3_H3N + methylglyoxal_C3H4O2 + hydrogen peroxide_H2O2 in the cytosol. Copper amine oxidase (EC 1.4.3.6), encoded by AO090138000079.
- H2O_H2O + oxygen + aminoacetone_C3H7NO => NH3_H3N + methylglyoxal_C3H4O2 + hydrogen peroxide_H2O2 in the cytosol. Copper amine oxidase (EC 1.4.3.6), encoded by AO090003000356.
- H2O_H2O + oxygen + aminoacetone_C3H7NO => NH3_H3N + methylglyoxal_C3H4O2 + hydrogen peroxide_H2O2 in the cytosol. Copper amine oxidase (EC 1.4.3.6), encoded by AO090005000103.
- H2O_H2O + oxygen + aminoacetone_C3H7NO => NH3_H3N + methylglyoxal_C3H4O2 + hydrogen peroxide_H2O2 in the cytosol. Copper amine oxidase (EC 1.4.3.6), encoded by AO090701000490.
- H2O_H2O + oxygen + aminoacetone_C3H7NO => NH3_H3N + methylglyoxal_C3H4O2 + hydrogen peroxide_H2O2 in the cytosol. Copper amine oxidase (EC 1.4.3.6), encoded by AO090011000229.
- H2O_H2O + oxygen + aminoacetone_C3H7NO => NH3_H3N + methylglyoxal_C3H4O2 + hydrogen peroxide_H2O2 in the cytosol. Copper amine oxidase (EC 1.4.3.6), encoded by AO090103000401.
- NADH_C21H29N7O14P2 + L-aspartate 4-semialdehyde_C4H7NO3 => L-homoserine_C4H9NO3 + NAD(+)_C21H27N7O14P2 in the cytosol. Homoserine dehydrogenase (EC 1.1.1.3), encoded by AO090003000721.
- NAD(+)_C21H27N7O14P2 + 3-phospho-D-glycerate_C3H7O7P => NADH_C21H29N7O14P2 + 3-phosphonooxypyruvate_C3H5O7P in the cytosol. Phosphoglycerate dehydrogenase (EC 1.1.1.95), encoded by AO090020000670.
- L-glutamate_C5H9NO4 + 3-phosphonooxypyruvate_C3H5O7P => 2-oxoglutarate_C5H6O5 + O-phospho-L-serine_C3H8NO6P in the cytosol. Phosphoserine aminotransferase (EC 2.6.1.52), encoded by AO090023000099.
- O-phospho-L-serine_C3H8NO6P => phosphate_H3O4P + L-serine_C3H7NO3 in the cytosol. Phosphoserine phosphatase (EC 3.1.3.3), encoded by AO090308000017.
- L-homocysteine_C4H9NO2S + L-serine_C3H7NO3 => L-cystathionine_C7H14N2O4S in the cytosol. Cystathionine beta-synthase (EC 4.2.1.22), encoded by AO090011000931.
- transfer RNA + L-serine_C3H7NO3 + ATP_C10H16N5O13P3 => L-seryl-tRNA(Ser) + AMP_C10H14N5O7P + diphosphate_H4O7P2 in the cytosol. Seryl-tRNA synthetase (EC 6.1.1.11), encoded by AO090005000706.
- selenophosphate_H3O3PSe + L-seryl-tRNA(Ser) => H2O_H2O + phosphate_H3O4P + L-selenocysteinyl-tRNA(Sec) in the cytosol. Selenocysteine synthase (EC 2.9.1.1), encoded by ZY140875.
- H2O_H2O + NAD(+)_C21H27N7O14P2 + betaine aldehyde_C5H12NO => NADH_C21H29N7O14P2 + glycine betaine_C5H11NO2 in the cytosol. Betaine aldehyde dehydrogenase (EC 1.2.1.8), encoded by AO090103000021.
- L-homocysteine_C4H9NO2S + glycine betaine_C5H11NO2 => L-methionine_C5H11NO2S + N,N-dimethylglycine_C4H9NO2 in the cytosol. Betaine - homocysteine S-methyltransferase (EC 2.1.1.5), no gene assigned.
- H2O_H2O + oxygen + sarcosine_C3H7NO2 => formaldehyde_CH2O + hydrogen peroxide_H2O2 + glycine_C2H5NO2 in the cytosol. Sarcosine oxidase (EC 1.5.3.1), encoded by AO090038000193 and AO090003000547.
- H2O_H2O + NAD(+)_C21H27N7O14P2 + betaine aldehyde_C5H12NO => NADH_C21H29N7O14P2 + glycine betaine_C5H11NO2 in the cytosol. Betaine aldehyde dehydrogenase (EC 1.2.1.8), encoded by AO090701000172.
- transfer RNA + L-serine_C3H7NO3 + ATP_C10H16N5O13P3 => L-seryl-tRNA(Ser) + AMP_C10H14N5O7P + diphosphate_H4O7P2 in the cytosol. Seryl-tRNA synthetase (EC 6.1.1.11), encoded by AO090009000712.
- O-phospho-L-serine_C3H8NO6P => phosphate_H3O4P + L-serine_C3H7NO3 in the cytosol. Phosphoserine phosphatase (EC 3.1.3.3), encoded by AO090020000345.
- O-phospho-L-serine_C3H8NO6P => phosphate_H3O4P + L-serine_C3H7NO3 in the cytosol. Phosphoserine phosphatase (EC 3.1.3.3), encoded by AO090009000301.
- NAD(+)_C21H27N7O14P2 + 3-phospho-D-glycerate_C3H7O7P => NADH_C21H29N7O14P2 + 3-phosphonooxypyruvate_C3H5O7P in the cytosol. Phosphoglycerate dehydrogenase (EC 1.1.1.95), encoded by AO090020000668.
- NAD(+)_C21H27N7O14P2 + 3-phospho-D-glycerate_C3H7O7P => NADH_C21H29N7O14P2 + 3-phosphonooxypyruvate_C3H5O7P in the cytosol. Phosphoglycerate dehydrogenase (EC 1.1.1.95), encoded by AO090009000711.
- NAD(+)_C21H27N7O14P2 + 3-phospho-D-glycerate_C3H7O7P => NADH_C21H29N7O14P2 + 3-phosphonooxypyruvate_C3H5O7P in the cytosol. Phosphoglycerate dehydrogenase (EC 1.1.1.95), encoded by ZY007726.
- NAD(+)_C21H27N7O14P2 + 3-phospho-D-glycerate_C3H7O7P => NADH_C21H29N7O14P2 + 3-phosphonooxypyruvate_C3H5O7P in the cytosol. Phosphoglycerate dehydrogenase (EC 1.1.1.95), encoded by ZY083916.
- NAD(+)_C21H27N7O14P2 + 3-phospho-D-glycerate_C3H7O7P => NADH_C21H29N7O14P2 + 3-phosphonooxypyruvate_C3H5O7P in the cytosol. Phosphoglycerate dehydrogenase (EC 1.1.1.95), encoded by AO090001000641.
- NAD(+)_C21H27N7O14P2 + L-threonine_C4H9NO3 => NADH_C21H29N7O14P2 + L-2-amino-3-oxobutanoate_C4H7NO3 in the cytosol. Threonine dehydrogenase (EC 1.1.1.103), encoded by AO090012000211.
- L-threonine_C4H9NO3 => NH3_H3N + 2-oxobutanoate_C4H6O3 in the cytosol. Threonine dehydratase (EC 4.3.1.19), encoded by AO090038000174.
- transfer RNA + ATP_C10H16N5O13P3 + L-threonine_C4H9NO3 => AMP_C10H14N5O7P + L-threonyl-tRNA(Thr) + diphosphate_H4O7P2 in the cytosol. Threonyl tRNA synthetase (EC 6.1.1.3), encoded by AO090009000201.
- L-alanine_C3H7NO2 + glyoxylate_C2H2O3 <=> glycine_C2H5NO2 + pyruvate_C3H4O3 in the mitochondria. Alanine-glyoxylate aminotransferase (EC 2.6.1.44), encoded by AO090012000926.
- NAD(+)_C21H27N7O14P2 + glycine_C2H5NO2 + tetrahydrofolate_C19H23N7O6 => NH3_H3N + NADH_C21H29N7O14P2 + CO2_CO2 + 5,10-methylenetetrahydrofolate_C20H23N7O6 in the mitochondria. Aminomethyltransferase (EC 2.1.2.10), encoded by AO090038000338.
- lipoamide_C8H15NOS2 + glycine_C2H5NO2 <=> S-aminomethyldihydrolipoylprotein_C9H19N2OS2R + CO2_CO2 in the mitochondria. Glycine dehydrogenase (EC 1.4.4.2), encoded by AO090011000351.
- L-aspartate 4-semialdehyde_C4H7NO3 + NADPH_C21H30N7O17P3 => L-homoserine_C4H9NO3 + NADP(+)_C21H28N7O17P3 in the cytosol. Homoserine dehydrogenase (EC 1.1.1.3), encoded by AO090009000136.
- L-aspartate 4-semialdehyde_C4H7NO3 + NADPH_C21H30N7O17P3 => L-homoserine_C4H9NO3 + NADP(+)_C21H28N7O17P3 in the cytosol. Homoserine dehydrogenase (EC 1.1.1.3), encoded by AO090003000721.
- H2O_H2O + aminoacetone_C3H7NO + oxygen => NH3_H3N + hydrogen peroxide_H2O2 + methylglyoxal_C3H4O2 in the mitochondria. Amine oxidase (EC 1.4.3.4), encoded by AO090166000103.
- H2O_H2O + aminoacetone_C3H7NO + oxygen => NH3_H3N + hydrogen peroxide_H2O2 + methylglyoxal_C3H4O2 in the mitochondria. Amine oxidase (EC 1.4.3.4), encoded by AO090023000744.
- H2O_H2O + aminoacetone_C3H7NO + oxygen => NH3_H3N + hydrogen peroxide_H2O2 + methylglyoxal_C3H4O2 in the mitochondria. Amine oxidase (EC 1.4.3.4), encoded by AO090103000118.
- H2O_H2O + aminoacetone_C3H7NO + oxygen => NH3_H3N + hydrogen peroxide_H2O2 + methylglyoxal_C3H4O2 in the mitochondria. Amine oxidase (EC 1.4.3.4), encoded by AO090113000186.
- H2O_H2O + aminoacetone_C3H7NO + oxygen => NH3_H3N + hydrogen peroxide_H2O2 + methylglyoxal_C3H4O2 in the mitochondria. Amine oxidase (EC 1.4.3.4), encoded by AO090003000775.
- H2O_H2O + aminoacetone_C3H7NO + oxygen => NH3_H3N + hydrogen peroxide_H2O2 + methylglyoxal_C3H4O2 in the mitochondria. Amine oxidase (EC 1.4.3.4), encoded by AO090011000247.
- choline_C5H14NO [cytosol] + FAD_C27H33N9O15P2 [mitochondria] => FADH2_C27H35N9O15P2 [mitochondria] + betaine aldehyde_C5H12NO [cytosol]. Choline dehydrogenase (EC 1.1.99.1), encoded by AO090120000309.
- H2O_H2O + aminoacetone_C3H7NO + oxygen => NH3_H3N + hydrogen peroxide_H2O2 + methylglyoxal_C3H4O2 in the mitochondria. Amine oxidase (EC 1.4.3.4), encoded by AO090009000288.
- L-threonine_C4H9NO3 => 2-oxobutanoate_C4H6O3 + NH3_H3N in the mitochondria. Threonine dehydratase (EC 4.3.1.19), encoded by AO090023000756.
- H2O_H2O + FAD_C27H33N9O15P2 + N,N-dimethylglycine_C4H9NO2 => FADH2_C27H35N9O15P2 + sarcosine_C3H7NO2 + formaldehyde_CH2O in the mitochondria. N,N-dimethylglycine oxidase (EC 1.5.99.2), encoded by AO090023000142.
- L-threonine_C4H9NO3 + transfer RNA + ATP_C10H16N5O13P3 => diphosphate_H4O7P2 + AMP_C10H14N5O7P + L-threonyl-tRNA(Thr) in the mitochondria. Threonyl tRNA synthetase (EC 6.1.1.3), encoded by AO090005001088.

Genes: AO090020000670, AO090020000668, AO090009000711, ZY007726, ZY083916, AO090001000641, AO090308000017, AO090020000345, AO090009000301, AO090023000099, AO090020000641, AO090308000018, AO090012000926, AO090038000224, AO090009000682, AO090012000408, AO090005000497, AO090009000136, AO090003000721, AO090038000338, AO090011000351, AO090166000103, AO090023000744, AO090103000118, AO090113000186, AO090003000775, AO090023000523, AO090012000211, AO090011000247, AO090701000307, AO090138000079, AO090003000356, AO090005000103, AO090120000309, AO090103000021, AO090701000490, AO090011000229, AO090103000401, AO090009000288, AO090038000193, AO090003000547, AO090011000931, AO090038000174, AO090023000756, AO090005000706, AO090009000712, AO090009000672, AO090701000172, AO090023000142, ZY140875, AO090009000201, AO090005001088